Fatty acid biosynthesis in Stutzerimonas stutzeri (strain A1501) (Pseudomonas stutzeri)

Class: Lipid metabolism

Member: Acyl carrier protein, gene acpP (PST_2621), UniProt A4VMS0
  Location: Cytoplasm
  Function: Carrier of the growing fatty acid chain in fatty acid biosynthesis.
  Evidence for the pathway: by sequence model
Member: 3-hydroxydecanoyl-[acyl-carrier-protein] dehydratase, gene fabA (PST_1893), UniProt A4VKR6, EC 4.2.1.59, 5.3.3.14
  a (3R)-hydroxyacyl-[ACP] = a (2E)-enoyl-[ACP] + H2O [RHEA:13097]
  (3R)-hydroxydecanoyl-[ACP] = (2E)-decenoyl-[ACP] + H2O [RHEA:41860]
  (2E)-decenoyl-[ACP] = (3Z)-decenoyl-[ACP] [RHEA:23568]
  Location: Cytoplasm
  Evidence for the pathway: by sequence model
